OptFlux repository model iCyc792: Nitrogen metabolism
Organism: an organism that the file does not name
3 reactions and 5 genes.
The model file names no subsystems; reactions are grouped by the subsystem or pathway that their identifiers have in BiGG, VMH, KEGG or MetaCyc, so a group may be only a fragment of its pathway.

reaction | equation | compartment | EC | gene rule | PMID
rxn05894: Nitrite:ferredoxin oxidoreductase | 2 H+ + 2 Reduced ferredoxin + Nitrate → H2O + 2 Oxidized ferredoxin + Nitrite | cytosol | 1.7.7.2 | PCC7424_3462 | -
rxn05893: Ammonia:ferredoxin oxidoreductase | 8 H+ + 6 Reduced ferredoxin + Nitrite → 2 H2O + NH3 + 6 Oxidized ferredoxin | cytosol | 1.7.7.1 | PCC7424_1683 | -
rxn06874: reduced ferredoxin:dinitrogen oxidoreductase (ATP-hydrolysing) | 16 H2O + 16 ATP + 8 Reduced ferredoxin + N2 → 2 NH3 + 6 H+ + 16 ADP + 16 Phosphate + 8 Oxidized ferredoxin + H2 | cytosol | 1.18.6.1 | PCC7424_2118 and PCC7424_2120 and PCC7424_2119 | -

Genes: PCC7424_1683, PCC7424_3462, PCC7424_2118, PCC7424_2120, PCC7424_2119